Purine nucleotide biosynthesis in Salmonella paratyphi A (strain ATCC 9150 / SARB42)

Class: Purine metabolism

Regulator: HTH-type transcriptional repressor PurR, gene purR (SPA1423), UniProt Q5PH15
  Function: Is the main repressor of the genes involved in the de novo synthesis of purine nucleotides, regulating purB, purC, purEK, purF, purHD, purL, purMN and guaBA expression. PurR is allosterically activated to bind its cognate DNA by binding the purine corepressors, hypoxanthine or guanine, thereby effecting transcription repression.
